BL 11282
organism not stated, Comparative Toxicogenomics Database, MeSH C423844

Interactions in context:
- BL 11282 promotes the reaction [Glucose results in increased secretion of INS1 protein] (PMID 12475789)
